NPAP1 (Homo sapiens): relations recorded in Comparative Toxicogenomics Database

NPAP1 is affected by 4,4'-sulfonyldiphenol [PMID 31601247]; Resveratrol [PMID 23557933]; aflatoxin B1 [PMID 27153756]; benzo[a]pyrene [PMID 27901495]; butanal [PMID 26079696]; fulvestrant [PMID 31601247]; pentanal [PMID 26079696].